Unassigned in Escherichia coli str. K-12 substr. MG1655
Subsystem of iAF1260, a genome-scale metabolic model of Escherichia coli str. K-12 substr. MG1655. It holds 24 reactions and 32 genes.

1. Aconitate isomerase (spontaneous), EC 5.3.3.7
   Trans-Aconitate <=> Cis-Aconitate  (cytosol)
   Genes: none (spontaneous)

2. Trans-aconitate methyltransferase, EC 2.1.1.144
   Trans-Aconitate + S-Adenosyl-L-methionine => E-3-carboxy-2-pentenedioate 6-methyl ester + S-Adenosyl-L-homocysteine  (cytosol)
   Genes: tam

3. Apolipoprotein N-acyltransferase (phosphatidylethanolamine, periplasm)
   Applipoprotein + Phosphatidylethanolamine (dihexadecanoyl, n-C16:0) => 2-Acyl-sn-glycero-3-phosphoethanolamine (n-C16:0) + Lipoprotein  (periplasm)
   Genes: lpp and lnt

4. Apolipoprotein N-acyltransferase (phosphatidylglycerol, periplasm)
   Applipoprotein + Phosphatidylglycerol (dihexadecanoyl, n-C16:0) => 2-Acyl-sn-glycero-3-phosphoglycerol (n-C16:0) + Lipoprotein  (periplasm)
   Genes: lpp and lnt

5. Betaine-aldehyde dehydrogenase, EC 1.2.1.8
   Betaine aldehyde + H2O + NAD+ => Glycine betaine + 2 H+ + NADH  (cytosol)
   Genes: betB

6. Betaine-aldehyde dehydrogenase, EC 1.2.1.8
   Betaine aldehyde + H2O + NADP+ => Glycine betaine + 2 H+ + NADPH  (cytosol)
   Genes: betB

7. Catalase, EC 1.11.1.21, 1.11.1.6
   2 Hydrogen peroxide => 2 H2O + O2  (cytosol)
   Genes: katE or katG Closed in the default model.

8. Carbamate kinase, EC 2.7.2.2
   ATP + CO2 + Ammonium <=> ADP + Carbamoyl phosphate + 2 H+  (cytosol)
   Genes: yahI or yqeA or ybcF

9. Cyanide sulfurtransferase, EC 2.8.1.1
   Hydrogen cyanide + Thiosulfate => H+ + Sulfite + Thiocyanate  (cytosol)
   Genes: glpE

10. DsbA protein reoxidation reaction (aerobic)
   Periplasmic protein disulfide isomerase I (reduced) [periplasm] + Ubiquinone-8 [cytosol] => Periplasmic protein disulfide isomerase I (oxidized) [periplasm] + Ubiquinol-8 [cytosol]
   Genes: dsbA and dsbB

11. DsbA protein reoxidation reaction (anaerobic)
   Periplasmic protein disulfide isomerase I (reduced) [periplasm] + Menaquinone 8 [cytosol] => Periplasmic protein disulfide isomerase I (oxidized) [periplasm] + Menaquinol 8 [cytosol]
   Genes: dsbA and dsbB

12. DsbC:glutathione thiotransferase
   Protein disulfide isomerase II (oxidized) + 2 Reduced glutathione => Protein disulfide isomerase II (reduced) + Oxidized glutathione  (periplasm)
   Genes: dsbC

13. DsbD reductase
   Fused thiol:disulfide interchange protein (oxidized) + Reduced thioredoxin => Fused thiol:disulfide interchange protein (reduced) + Oxidized thioredoxin  (cytosol)
   Genes: (dsbD and trxA) or (trxC and dsbD)

14. DsbG:glutathione thiotransferase
   Periplasmic disulfide isomerase/thiol-disulphide oxidase (oxidized) + 2 Reduced glutathione => Periplasmic disulfide isomerase/thiol-disulphide oxidase (reduced) + Oxidized glutathione  (periplasm)
   Genes: dsbG

15. Flavodoxin reductase (NADPH), EC 1.19.1.1
   Flavodoxin (oxidized) - obsolete + H+ + NADPH => Flavodoxin (reduced) - obsolete + NADP+  (cytosol)
   Genes: (fldB and fpr) or (fldA and fpr)

16. Glutaredoxin reductase, EC 1.8.4.2
   Glutaredoxin (oxidized) + 2 Reduced glutathione => Glutaredoxin (reduced) + Oxidized glutathione  (cytosol)
   Genes: grxC or grxB or grxA or grxD

17. HCO3 equilibration reaction, EC 4.2.1.1
   CO2 + H2O <=> H+ + Bicarbonate  (cytosol)
   Genes: cynT or can

18. Oxamate transcarbamoylase, EC 2.1.3.5
   Oxalureate + Phosphate => Carbamoyl phosphate + Oxamate  (cytosol)

19. Phosphonate hydrogenase (periplasm)
   H2O + Phosphonate => Hydrogen + Phosphate  (periplasm)
   Genes: phoA

20. Selenophosphate synthase, EC 2.7.9.3
   ATP + H2O + Selenide => AMP + Phosphate + Selenophosphate  (cytosol)
   Genes: selD

21. Hydrogen peroxide reductase (thioredoxin), EC 1.11.1.15, 1.11.1.16
   Hydrogen peroxide + Reduced thioredoxin => 2 H2O + Oxidized thioredoxin  (cytosol)
   Genes: (bcp and trxA) or (trxC and bcp)

22. Superoxide dismutase, EC 1.15.1.1
   2 H+ + 2 Superoxide anion => Hydrogen peroxide + O2  (cytosol)
   Genes: sodB or sodA Closed in the default model.

23. Superoxide dismutase, EC 1.15.1.1
   2 H+ + 2 Superoxide anion => Hydrogen peroxide + O2  (periplasm)
   Genes: sodC Closed in the default model.

24. Uricase, EC 1.7.3.3
   2 H2O + O2 + Urate => Allantoin + CO2 + Hydrogen peroxide  (cytosol)